arvanil
Rattus norvegicus, Comparative Toxicogenomics Database, MeSH C121153

Interactions in context:
- arvanil binds to and results in increased activity of TRPV1 protein (PMID 18550765)
